Enzyme: PCL10
Species: Saccharomyces cerevisiae
Database: iPTMnet
Note: the organism is that of the substrates

Substrates (phosphorylation sites) (1):
- GSY2 (glycogen (starch) synthase GSY2): S655 (PhosphoGRID); T668 (PhosphoGRID); PMID 10490639, 11875433, 12372297, 15665377, 17330950, 17563356, 18407956, 20489023, 20702584, 8226915, 8754836, 9584169 and 1 more
